iECS88_1305: Lysine Metabolism
Organism: Escherichia coli S88
3 reactions and 3 genes.

1. Piperideine dehydrogenase (PPRDNDH), EC 1.5.1
   2 H2O + NAD+ + Piperideine → 5-Aminopentanoate + H+ + NADH  (cytosol)
   Genes: garR

2. Glutarate-semialdehyde:NAD+ oxidoreductase (OXPTNDH), EC 1.2.1.20
   H2O + NAD+ + 5-Oxopentanoate ⇌ Glutarate + 2 H+ + NADH  (cytosol)
   Genes: gabD

3. Glutaryl-CoA synthetase (GLCOAS), EC 6.2.1.6
   ATP + CoA + Glutarate → ADP + Glutaryl-CoA mitochondria + Phosphate  (cytosol)
   Genes: sucD

Genes: garR, gabD, sucD